Strophanthidin
Homo sapiens, Comparative Toxicogenomics Database, MeSH D013327

Strophanthidin results in increased expression of mRNA:
- G6PC1, NPAS2, RORC (PMID 29981919)

Interactions in context:
- ABCB1 protein results in increased transport of Strophanthidin (PMID 26708294)
- Strophanthidin promotes the reaction [RORC protein binds to G6PC1 promoter] (PMID 29981919)
- Strophanthidin results in increased expression of and results in increased secretion of IL17A protein (PMID 29981919)
- Strophanthidin results in increased expression of and results in increased secretion of IL17F protein (PMID 29981919)
- Strophanthidin promotes the reaction [RORC protein binds to NPAS2 promoter] (PMID 29981919)
- RORC protein promotes the reaction [Strophanthidin results in increased expression of RORC mRNA] (PMID 29981919, 29981919)
